Pathway figure: Suppressive and pro-inflammatory roles for IL-4 in the pathogenesis of experimental drug-induced liver injury: a review
Paper: Suppressive and pro-inflammatory roles for IL-4 in the pathogenesis of experimental drug-induced liver injury: a review. Dolores B Njoku. Expert Opin Drug Metab Toxicol. ;6(5):519-531. PMC3656827, F2
Text mining of the figure suggests these Homo sapiens genes: JAK1, JAK3, STAT6

Caption: The IL-4 receptor is formed by the two side chains IL-4Rα as well as the IL-2Rγ chain []. IL-4 engagement induces tyrosine phosphorylation of JAK1, which is associated with the IL-4Rα chain, as well as JAK3 phosphorylation, which is associated with the IL-2Rγ chain. STAT6 will bind to the phosphyorylated receptor allowing its phosphorylation by JAK1. The phosphorylated STAT6 dislodges from the receptor and forms homodimers. STAT6 homodimers translocate to the cell nucleus where the homodimers are disrupted through enzymatic action by STAT6 proteases. STAT6 then binds to DNA and promotes transcription of MHC II, IL-4 and IL-4Rα.
